HMG-CoA (cpd00292) in ModelSEED biochemistry

formula C27H39N7O20P3S, charge -5, mass 907.0; SMILES CC(O)(CC(=O)[O-])CC(=O)SCCNC(=O)CCNC(=O)[C@H](O)C(C)(C)COP(=O)([O-])OP(=O)([O-])OC[C@H]1O[C@@H](n2cnc3c(N)ncnc32)[C@H](O)[C@@H]1OP(=O)([O-])[O-]; InChIKey CABVTRNMFUVUDM-VRHQGPGLSA-I

Synonyms: (3S)-hydroxy-3-methylglutaryl-CoA; (S)-3-hydroxy-3-methylglutaryl-CoA; (S)-3-Hydroxy-3-methylglutaryl-CoA; 3-HYDROXY-3-METHYLGLUTARYL-COENZYME A; 3-Hydroxy-3-methylglutaryl-CoA; 3-hydroxy-3-methyl-glutaryl-CoA; 3-hydroxy-3-methylglutaryl-CoA; 3-hydroxy-3-methylglutaryl-coenzyme A

KEGG C00356; MetaCyc 3-HYDROXY-3-METHYL-GLUTARYL-COA; ChEBI 43074; BiGG hmgcoa

Formed in:
- H2O + Acetyl-CoA + Acetoacetyl-CoA => CoA + H+ + HMG-CoA (rxn01454, EC 2.3.3.10, 4.1.3.5)
- 2 NAD + CoA + Mevalonic acid <=> 2 NADH + 2 H+ + HMG-CoA (rxn01500, EC 1.1.1.88)
- 2 NADP + CoA + Mevalonic acid <=> 2 NADPH + 2 H+ + HMG-CoA (rxn01501, EC 1.1.1.34)
- Succinyl-CoA + Meglutol <=> Succinate + HMG-CoA (rxn01503, EC 2.8.3.13)
- HMG-CoA [inside] <=> HMG-CoA [outside] (rxn09743)
- Acetyl-CoA + Acetoacetyl-CoA => CoA + HMG-CoA (rxn30701)
- 2 NADP + 9 CoA + 2 Mevalonic acid => 2 NADPH + 27 H+ + 9 HMG-CoA (rxn31425)
- Malonyl-CoA + Meglutol <=> HMG-CoA + Malonate (rxn45568)
Consumed in:
- HMG-CoA <=> Acetyl-CoA + Acetoacetate (rxn00991, EC 4.1.3.4)
- H2O + HMG-CoA => CoA + H+ + Meglutol (rxn01502, EC 3.1.2.5)
- HMG-CoA <=> H2O + 3-Methylglutaconyl-CoA (rxn01504, EC 4.2.1.18)